Caption: (A) Coincidence detector model for how mTORC1 integrates signals from nutrients and growth factors to regulate growth. The Rag GTPases promote the localization of mTORC1 to the lysosomal surface in response to nutrients, and, at the lysosome, the Rheb GTPase activates its kinase activity in response to insulin and energy levels. (B) Schematic showing components of the nutrient-sensing pathway upstream of mTORC1, including the many multiprotein complexes that regulate the Rag GTPases as well as the amino acid sensors Sestrin2, CASTOR1, and SLC38A9, and the SAM sensor SAMTOR.
Paper: Twenty-five years of mTOR: Uncovering the link from nutrients to growth. David M. Sabatini. Proc Natl Acad Sci U S A. 2017 Nov 7;114(45):11818-11825. PMC5692607, Fig. 3
Pathway figure: Coincidence detector model for how mTORC1 integrates signals from nutrients and growth factors to regulate growth
